EC 3.4.22.B50: papain-like proteinase 2 (BRENDA) (part 2 of 2)
Reaction: responsible for the cleavages located at the N-terminus of the replicase polyprotein

Specific activity:
- 30.78 µmol/min/mg (wild type enzyme, with azocasein as substrate, in 50 mM Na-acetate buffer pH 5.0, at 60°C); Tabernaemontana divaricata [Dutta 2013]
- 63.11 µmol/min/mg (mutant enzyme S32T/A67Y, with azocasein as substrate, in 50 mM Na-acetate buffer pH 5.0, at 60°C); Tabernaemontana divaricata [Dutta 2013]
- 73.63 µmol/min/mg (mutant enzyme S32T, with azocasein as substrate, in 50 mM Na-acetate buffer pH 5.0, at 60°C); Tabernaemontana divaricata [Dutta 2013]
- 86.95 µmol/min/mg (mutant enzyme A67Y, with azocasein as substrate, in 50 mM Na-acetate buffer pH 5.0, at 60°C); Tabernaemontana divaricata [Dutta 2013]

Function:
- enzyme structure and function, active site structure with catalytic triad residues, Cys112, His273 and Asp287 and the oxyanion hole-stabilizing residue Trp107, and catalytic mechanism, detailed overview. The fingers domain of PLpro, which contains a zinc ion that is tetrahedrally coordinated by four cysteines, is essential for catalysis because it maintains the structural integrity of the enzyme; Severe acute respiratory syndrome-related coronavirus [Baez-Santos 2015]
- the enzyme comprises the viral polyprotein residues 1541-1858; Severe acute respiratory syndrome-related coronavirus [Chou 2014]
- malfunction (arteriviruses lacking PLP2 deubiquitinase activity elicit an enhanced host innate immune response); equine arteritis virus [van Kasteren 2013]
- malfunction (mutations of residues in the enzyme-ubiquitin interface lead to reduced catalytic activity); Severe acute respiratory syndrome-related coronavirus [Chou 2014]
- physiological function (PLP2 is responsible for the inhibition of both RIG-I and TLR3-dependent induction of interferon alpha/beta expression); Human coronavirus NL63 [Sun 2010]
- physiological function (changes within the Ubl domain, residues 785 to 787 of nonstructural protein 3, negatively affect protease activity. Ubl mutant viruses V787S and V785S replicate efficiently at 37°C but generate smaller plaques than wild-type virus, and V787S is defective for replication at higher temperatures. The proteases of the mutant viruses exhibit similar specific activities at 25°C but diplay significantly reduced thermal stability at 30°C, thereby reducing the total enzymatic activity. Infection of C57BL/6 mice with V787S is highly attenuated, yet it replicates sufficiently to elicit protective immunity); Murine coronavirus [Mielech 2015]
- physiological function (papain-like protease domain 2 (PLP2) deubiquitinates TANK-binding kinase-1 (TBK1) and reduces its kinase activity, hence inhibits interferon-beta reporter activity and prevents interferon regulatory factor 3 (IRF3) nuclear translocation. The presence of PLP2 stabilizes the hypo-phosphorylated IRF3-TBK1 complex in a dose-dependent manner in the cytoplasm); Murine hepatitis virus [Wang 2011]
- physiological function (the enzyme is essential for arterivirus replication by cleaving a site within the viral replicase polyproteins and also removes ubiquitin from cellular proteins. This deubiquitinase activity is a critical factor in arteriviral innate immune evasion); equine arteritis virus [van Kasteren 2013]
- physiological function (the enzyme is one of two cysteine proteases involved in the proteolytic processing of the polyproteins of Severe acute respiratory syndrome coronavirus. It also shows significant in vitro deubiquitinating and de-ISGylating activities); Severe acute respiratory syndrome-related coronavirus [Chou 2014]
- physiological function (the enzyme strongly inhibits RIG-Iand STING-activated interferon expression. Papain-like protease 2 acts as a viral deubiquitinase to interfere with the RIG-I- and STING-mediated signalling pathway); porcine epidemic diarrhea virus [Xing 2013]
- physiological function (the primary function of the enzyme is to process the viral polyprotein in a coordinated manner. An additional function of the enzyme is stripping ubiquitin and ISG15 from host-cell proteins to aid the coronavirus in the evasion of the host innate immune responses, enzyme innate immune functions, overview); Severe acute respiratory syndrome-related coronavirus [Baez-Santos 2015]

Localisation:
- cytoplasm; Murine hepatitis virus [Wang 2011]

Variants:
- A67Y (the mutation enhances the catalytic efficiency of the enzyme about 8fold while the thermostability of the mutant enzyme remains unchanged. The specific activity against azo-casein is almost 2.4 times higher than wild type); Tabernaemontana divaricata [Dutta 2013]
- C106A (inactive); Murine hepatitis virus [Wang 2011]
- C112S (site-directed mutagenesis, active site cysteine mutant, forms a noncovalent complex with ubiquitin, crystal structure analysis); Severe acute respiratory syndrome-related coronavirus [Baez-Santos 2015]
- C112S (site-directed mutagenesis, the C112S mutant is monomeric, ubiquitin binding crystal structure analysis, overview); Severe acute respiratory syndrome-related coronavirus [Chou 2014]
- C1651A (Plpro active-site mutant); Alphacoronavirus [Lindner 2005]
- C1651A (purified SARS-CoV PLpro protein containing an alanine substitution at putative catalytic residues); Alphacoronavirus [Barretto 2005]
- C1729A (the mutant shows reduced interferon antagonistic activity compared to that of the wild type enzyme); porcine epidemic diarrhea virus [Xing 2013]
- C1732A (encodes a substitution of a cysteine residue, predicted to be critical for zinc binding); Alphacoronavirus [Barretto 2005]
- C270A/H332A (active site mutant); equine arteritis virus [van Kasteren 2013]
- D165A (site-directed mutagenesis, the mutant shows reduced activity in deubiquitination compared to the wild-type enzyme); Severe acute respiratory syndrome-related coronavirus [Chou 2014]
- D1826A (purified SARS-CoV PLpro protein containing an alanine substitution at putative catalytic residues); Alphacoronavirus [Barretto 2005]
- D1901A (the mutant almost completely loses interferon antagonistic activity compared to that of the wild type enzyme); porcine epidemic diarrhea virus [Xing 2013]
- E168A (site-directed mutagenesis, the mutant shows reduced activity in deubiquitination compared to the wild-type enzyme); Severe acute respiratory syndrome-related coronavirus [Chou 2014]
- E168D (site-directed mutagenesis, the mutant shows reduced activity in deubiquitination compared to the wild-type enzyme); Severe acute respiratory syndrome-related coronavirus [Chou 2014]
- E168R (site-directed mutagenesis, the mutant shows reduced activity in deubiquitination compared to the wild-type enzyme); Severe acute respiratory syndrome-related coronavirus [Chou 2014]
- H1888A (the mutant almost completely loses interferon antagonistic activity compared to that of the wild type enzyme); porcine epidemic diarrhea virus [Xing 2013]
- I353R (the mutant exhibits about 40fold reduction in specificity toward ubiquitin compared to the wild type while the activity toward RLRGG-7-amido-4-methylcoumarin is essentially unaltered); equine arteritis virus [van Kasteren 2013]
- I353W (the mutant exhibits about 10fold reduction in specificity toward ubiquitin compared to the wild type while the activity toward RLRGG-7-amido-4-methylcoumarin is essentially unaltered); equine arteritis virus [van Kasteren 2013]
- L163Q (site-directed mutagenesis, the mutant shows reduced activity in deubiquitination compared to the wild-type enzyme); Severe acute respiratory syndrome-related coronavirus [Chou 2014]
- S32T (the mutation enhances the catalytic efficiency of the enzyme about 8fold while the thermostability of the mutant enzyme remains unchanged); Tabernaemontana divaricata [Dutta 2013]
- S32T/A67Y (the mutations enhance the catalytic efficiency of the enzyme about 8fold while the thermostability of the mutant enzyme remains unchanged); Tabernaemontana divaricata [Dutta 2013]
- T312A/I313V/I353R (mutant lacks deubiquitinase activity, amino acid numbering based on polyprotein); equine arteritis virus [van Kasteren 2015]
- T312A/I313V/I353R (the mutant shows the greatest decrease in inhibitory activity in the interferon-beta promoter activity assay); equine arteritis virus [van Kasteren 2013]
- T39W (mutation enhances hydrolysis of the SARS-CoV-derived peptidyl substrate Dabcyl-FRLKGGAPIKGV-Edans); porcine epidemic diarrhea virus [Chu 2018]
- Y265A (site-directed mutagenesis, the mutant shows reduced activity in deubiquitination compared to the wild-type enzyme); Severe acute respiratory syndrome-related coronavirus [Chou 2014]
- Y265F (site-directed mutagenesis, the mutant shows reduced activity in deubiquitination compared to the wild-type enzyme); Severe acute respiratory syndrome-related coronavirus [Chou 2014]
- Y274A (site-directed mutagenesis, inactive mutant); Severe acute respiratory syndrome-related coronavirus [Chou 2014]

Subunits:
- x * 40000, SDS-PAGE; Tabernaemontana divaricata [Dutta 2013]
- monomer; Alphacoronavirus [Han 2005, Ratia 2006]
- monomer (1 * 25800, calculated from sequence); porcine epidemic diarrhea virus [Chu 2018]

Molecular weight:
- 25000 Da (gel filtration); porcine epidemic diarrhea virus [Chu 2018]
- 35000 Da; Alphacoronavirus [Barretto 2005]
- 38000 Da (SDS-PAGE and Western blot detection with His6-specific antibodies, P-Plpro(C1)-His6 fragment); Alphacoronavirus [Lindner 2005]
- 40000 Da (x * 40000, SDS-PAGE); Tabernaemontana divaricata [Dutta 2013]
- 41000 Da (SDS-PAGE and Western blot detection with His6-specific antibodies, P-Plpro(C2)-His6 fragment); Alphacoronavirus [Lindner 2005]
- 51000 Da (SDS-PAGE); Alphacoronavirus [Han 2005]
- 56700 Da (gel filtration); Alphacoronavirus [Han 2005]
- 60000 Da (SDS-PAGE and Western blot detection with His6-specific antibodies, T7-ISG15P-Plpro(C2)-His6 fragment); Alphacoronavirus [Lindner 2005]

pH optimum:
- 6.5-7.5; Tabernaemontana divaricata [Dutta 2013]
- 6.8-8.6; Alphacoronavirus [Han 2005]
- 7.4 (assay at); Severe acute respiratory syndrome-related coronavirus [Chou 2014]

pH range:
- 4.5-8 (more than 50% activity between pH 4.5 and 8.0); Tabernaemontana divaricata [Dutta 2013]

Temperature optimum:
- 30 °C (assay at); Severe acute respiratory syndrome-related coronavirus [Chou 2014]
- 70 °C; Tabernaemontana divaricata [Dutta 2013]

Thermal stability:
- 37 °C (thermolabil, significantly reduced activity after incubation at temperatures higher than 37°C for 30 min); Alphacoronavirus [Han 2005]
- 40-80 °C (after 10 incubation, the enzyme shows 100% activity between 40 and 55°C, about 97% activity at 60°C, about 65% activity at 70°C, 50% activity at 72°C, about 25% activity at 75°C, and no activity at 80°C); Tabernaemontana divaricata [Dutta 2013]

Storage:
- -80°C, Tris buffer, pH 7.5, 20% glycerol; Alphacoronavirus [Barretto 2005]
- -80°C, Tris-HCl buffer, pH 8.0, 10% glycerol, 1 month; Alphacoronavirus [Lindner 2005]
- 4°C, Tris-HCl buffer, pH 8.0, 10% glycerol, 24 h; Alphacoronavirus [Lindner 2005]

Crystal structure:
- apoenzyme and enzyme in complexes with ubiquitin, and inhibitors 5-amino-2-methyl-N-[(1R)-1-(naphthalen-1-yl)ethyl]benzamide, N-(1,3-benzodioxol-5-ylmethyl)-1-[(1R)-1-(naphthalen-1-yl)ethyl]piperidine-4-carboxamide, N-(4-fluorobenzyl)-1-[(1R)-1-(naphthalen-1-yl)ethyl]piperidine-4-carboxamide, and N-(3-fluorobenzyl)-1-[(1R)-1-(naphthalen-1-yl)ethyl]piperidine-4-carboxamide, sitting drop vapor diffusion method, apoenzyme by mixing of 1.1-20 mg/ml protein in 20 mM Tris, pH 7.5, 10 mM DTT, with 100 mM sodium citrate, pH 5.2, 3 M ammonium sulfate. Enzyme-inhibitor N-(1,3-benzodioxol-5-ylmethyl)-1-[(1R)-1-(naphthalen-1-yl)ethyl]piperidine-4-carboxamide complex by mixing of 5 mg/ml protein in 20 mM Tris, pH 7.5, 10 mM DTT, with 1 mM inhibitor, 1 M (NH4)2SO4, 50 mM MES, pH 6.5, and 2.5% PEG 400. Enzyme-inhibitor 5-amino-2-methyl-N-[(1R)-1-(naphthalen-1-yl)ethyl]benzamide by mixing of 8 mg/ml protein in 20 mM Tris, pH 7.5, 10 mM DTT with 0.20 mM inhibitor, 1 M LiCl2, 0.1 M MES pH 6.0, 30% PEG 6000. Enzyme-inhibitor N-(3-fluorobenzyl)-1-[(1R)-1-(naphthalen-1-yl)ethyl]piperidine-4-carboxamide or N-(4-fluorobenzyl)-1-[(1R)-1-(naphthalen-1-yl)ethyl]piperidine-4-carboxamide complex by mixing of 6 and 12 mg/ml protein, respectively, in 25 mM Tris, pH 7.5, 100 mM NaCl, 10 mM DTT with 0.20 mM inhibitor, 100 mM sodium citrate, pH 5.5, 40% v/v PEG 600. Enzyme-ubiquitin complex by mixing of 3-12 mg/ml protein and ubiquitin in 20 mM Tris, pH 7.5, with 0.1 M CHES, pH 9.5, 18% PEG 3000, X-ray diffraction structure determination and analysis at 1.4-2.75 A resolution; Severe acute respiratory syndrome-related coronavirus [Baez-Santos 2015]
- hanging drop vapor diffusion method, using 100 mM Bis-Tris, pH 6.5, 25-30% (w/v) polyethylene glycol monomethyl ether 2000; infectious bronchitis virus [Kong 2015]
- hanging-drop vapor-diffusion, to 1.85 A resolution, the enzyme has an intact zinc-binding motif, an unobstructed catalytically competent active site and an intriguing, ubiquitin-like N-terminal domain; Alphacoronavirus [Ratia 2006]
- in complex with ubiquitin, hanging drop vapor diffusion method, using 100 mM MES, pH 6.2, 18% (w/v) polyethylene glycol 20,000; equine arteritis virus [van Kasteren 2013]
- modeling of structure; porcine epidemic diarrhea virus [Chu 2018]
- purified enzyme mutant C112S in complex with ubiquitin, sitting drop vapour diffusion method, mixing of enzyme and ubiquitin in a 1:1 molar ratio giving 8 mg/ml and 2 mg/ml, respectively, addition of a reservoir solution consisting of 18% PEG 3000, 0.1 M CHES, pH 9.5, 22°C, X-ray diffraction structure determination and analysis at 1.4 A resolution; Severe acute respiratory syndrome-related coronavirus [Chou 2014]

Cloning:
- cloned into modified version of the pBacPAK8/His2 vector and expressed in insect cells Sf9; Alphacoronavirus [Han 2005]
- expressed in Escherichia coli BL21(DE3) cells; infectious bronchitis virus, Tabernaemontana divaricata [Kong 2015, Dutta 2013]
- expressed in Escherichia coli BL21-Gold (DE3) cells; equine arteritis virus [van Kasteren 2013]
- expressed in HEK-293T cells; Murine hepatitis virus, porcine epidemic diarrhea virus [Wang 2011, Xing 2013]
- expression in Escherichia coli; porcine epidemic diarrhea virus [Chu 2018]
- expression in Escherichia coli BL21 (DE3) and HeLa cells; Alphacoronavirus [Lindner 2005]
- expression in Escherichia coli XL-1 Blue and HeLa-MHV receptor cells; Alphacoronavirus [Barretto 2005]
- recombinant expression of C-terminally His6-tagged wild-type and mutant enzymes, with a secretion tag, in Escherichia coli strain BL21(DE3); Severe acute respiratory syndrome-related coronavirus [Chou 2014]
- vaccinia-T1-mediated expression of a cDNA clone encoding the MHV PLP2 domain; Alphacoronavirus [Kanjanahaluethai 2004]

Purification:
- by His-Bind Purification Kit; Alphacoronavirus [Lindner 2005]
- gel filtration; Alphacoronavirus [Han 2005]
- GST resin column chromatography, Mono Q column chromatography, and Superdex 75 gel filtration; infectious bronchitis virus [Kong 2015]
- Ni-NTA column chromatography; Tabernaemontana divaricata [Dutta 2013]
- Ni-NTA column chromatography, Superdex 75 gel filtration, and Source 15Q column chromatography; equine arteritis virus [van Kasteren 2013]
- purified to homogeneity by hydrophobic interaction and anion exchange chromatography; Alphacoronavirus [Barretto 2005]
- recombinant His6-tagged wild-type and mutant enzymes from Escherichia coli strain BL21(DE3), the secretion tag is removed and the purification continued by nickel affinity chromatography, gel filtration, and ultrafiltration; Severe acute respiratory syndrome-related coronavirus [Chou 2014]

Renaturation:
- dialysis; Tabernaemontana divaricata [Dutta 2013]

Application:
- drug development (the enzyme is an attractive antiviral drug target because it is essential for coronaviral replication. Targeting the enzyme with antiviral drugs may have an advantage in not only inhibiting viral replication but also inhibiting the dysregulation of signaling cascades in infected cells that may lead to cell death in surrounding, uninfected cells); Severe acute respiratory syndrome-related coronavirus [Baez-Santos 2015]
- medicine (PLpro is an important target for development of antiviral drugs that would inhibit viral replication and reduce mortality associated with outbreaks of SARS-CoV); Alphacoronavirus [Ratia 2006]
- medicine (antiviral therapy); Alphacoronavirus [Han 2005]
- medicine (the enzyme is a potential targets for antiviral drug development); Human coronavirus NL63 [Chaudhuri 2011]
- medicine (vaccination of Shetland mares, either with deubiquitinase DUB-positive or DUB-negative recombinant equine arteritis virus. Upon challenge with the virulent KY84 strain of equine arteritis virus, both vaccine viruses proved to be replication competent in vivo. The DUB-negative virus provides a similar degree of protection against clinical disease as its DUB-positive parental counterpart. A possible improvement due to inactivation of PLP2 DUB activity could not be detected under these experimental conditions); equine arteritis virus [van Kasteren 2015]
- medicine (viral strategy to modulate the host cell ubiquitination machinery to its advantage); Alphacoronavirus [Lindner 2005]

Names used:
- Erv-C; Tabernaemontana divaricata [Dutta 2013]
- ervatamin-C; Tabernaemontana divaricata [Dutta 2013]
- papain-like accessory protease; Human coronavirus 229E [Ziebuhr 2007]
- papain-like cysteine proteinase; Alphacoronavirus [Kanjanahaluethai 2004]
- papain-like protease; Alphacoronavirus, Severe acute respiratory syndrome-related coronavirus [Han 2005, Chou 2014]
- papain-like protease domain 2 (a catalytic domain of the nonstructural protein 3 of mouse hepatitis virus A59); Murine hepatitis virus [Wang 2011]
- papain-like proteinase; Alphacoronavirus [Barretto 2005, Lindner 2005, Ratia 2006]
- PL2pro; Human coronavirus 229E [Ziebuhr 2007]
- PLP2; Alphacoronavirus, Human coronavirus NL63, Murine hepatitis virus, porcine epidemic diarrhea virus, equine arteritis virus, Murine coronavirus [Han 2005, Kanjanahaluethai 2004, Chen 2007, Chaudhuri 2011, Wang 2011, Xing 2013, van Kasteren 2013, Mielech 2015]
- PLP2 (papain-like protease core domain 2 is part of non-structural protein 3); Human coronavirus NL63 [Sun 2010]
- PLpro; Alphacoronavirus, Severe acute respiratory syndrome-related coronavirus, infectious bronchitis virus [Barretto 2005, Lindner 2005, Ratia 2006, Chou 2014, Baez-Santos 2015, Kong 2015]
- SARS-coronavirus papain-like protease; Severe acute respiratory syndrome-related coronavirus [Baez-Santos 2015]
- SARS-CoV papain-like protease; Severe acute respiratory syndrome-related coronavirus [Baez-Santos 2015]
- SARS-CoV PLpro; Severe acute respiratory syndrome-related coronavirus [Baez-Santos 2015]
- severe acute respiratory syndrome coronavirus papain-like protease; Severe acute respiratory syndrome-related coronavirus [Chou 2014]

References:
[Han 2005] Han, Y.S.; Chang, G.G.; Juo, C.G.; Lee, H.J.; Yeh, S.H.; Hsu, J.T.; Chen, X. Papain-like protease 2 (PLP2) from severe acute respiratory syndrome coronavirus (SARS-CoV): expression, purification, characterization, and inhibition (2005), Biochemistry, 44, 10349-10359.
[Kanjanahaluethai 2004] Kanjanahaluethai, A.; Baker, S.C. Coronavirus papain-like endopeptidases (2004), Handbook of Proteolytic Enzymes (Barrett, A. J. , Rawlings, N. D. , Woessner, J. F. , eds. )Academic Press, 2, 1265-1269.
[Barretto 2005] Barretto, N.; Jukneliene, D.; Ratia, K.; Chen, Z.; Mesecar, A.D.; Baker, S.C. The papain-like protease of severe acute respiratory syndrome coronavirus has deubiquitinating activity (2005), J. Virol., 79, 15189-15198.
[Lindner 2005] Lindner, H.A.; Fotouhi-Ardakani, N.; Lytvyn, V.; Lachance, P.; Sulea, T.; Menard, R. The papain-like protease from the severe acute respiratory syndrome coronavirus is a deubiquitinating enzyme (2005), J. Virol., 79, 15199-15208.
[Ratia 2006] Ratia, K.; Saikatendu, K.S.; Santarsiero, B.D.; Barretto, N.; Baker, S.C.; Stevens, R.C.; Mesecar, A.D. Severe acute respiratory syndrome coronavirus papain-like protease: structure of a viral deubiquitinating enzyme (2006), Proc. Natl. Acad. Sci. USA, 103, 5717-5722.
[Ziebuhr 2007] Ziebuhr, J.; Schelle, B.; Karl, N.; Minskaia, E.; Bayer, S.; Siddell, S.G.; Gorbalenya, A.E.; Thiel, V. Human coronavirus 229E papain-like proteases have overlapping specificities but distinct functions in viral replication (2007), J. Virol., 81, 3922-3932.
[Chen 2007] Chen, Z.; Wang, Y.; Ratia, K.; Mesecar, A.D.; Wilkinson, K.D.; Baker, S.C. Proteolytic processing and deubiquitinating activity of papain-like proteases of human coronavirus NL63 (2007), J. Virol., 81, 6007-6018.
[Chaudhuri 2011] Chaudhuri, R.; Tang, S.; Zhao, G.; Lu, H.; Case, D.A.; Johnson, M.E. Comparison of SARS and NL63 papain-like protease binding sites and binding site dynamics: inhibitor design implications (2011), J. Mol. Biol., 414, 272-288.
[Wang 2011] Wang, G.; Chen, G.; Zheng, D.; Cheng, G.; Tang, H. PLP2 of mouse hepatitis virus A59 (MHV-A59) targets TBK1 to negatively regulate cellular type I interferon signaling pathway (2011), PLoS ONE, 6, e17192.
[Sun 2010] Sun, L.; Yang, Y.; Liu, D.; Xing, Y.; Chen, X.; Chen, Z. Deubiquitinase activity and regulation of antiviral innate immune responses by papain-like proteases of human coronavirus NL63 (2010), Prog. Biochem. Biophys., 37, 871-880.
[Chou 2014] Chou, C.Y.; Lai, H.Y.; Chen, H.Y.; Cheng, S.C.; Cheng, K.W.; Chou, Y.W. Structural basis for catalysis and ubiquitin recognition by the severe acute respiratory syndrome coronavirus papain-like protease (2014), Acta Crystallogr. Sect. D, 70, 572-581.
[Baez-Santos 2015] Baez-Santos, Y.M.; St John, S.E.; Mesecar, A.D. The SARS-coronavirus papain-like protease: structure, function and inhibition by designed antiviral compounds (2015), Antiviral Res., 115, 21-38.
[Kong 2015] Kong, L.; Shaw, N.; Yan, L.; Lou, Z.; Rao, Z. Structural view and substrate specificity of papain-like protease from avian infectious bronchitis virus (2015), J. Biol. Chem., 290, 7160-7168.
[Xing 2013] Xing, Y.; Chen, J.; Tu, J.; Zhang, B.; Chen, X.; Shi, H.; Baker, S.C.; Feng, L.; Chen, Z. The papain-like protease of porcine epidemic diarrhea virus negatively regulates type I interferon pathway by acting as a viral deubiquitinase (2013), J. Gen. Virol., 94, 1554-1567.
[Dutta 2013] Dutta, S.; Dattagupta, J.K.; Biswas, S. Enhancement of proteolytic activity of a thermostable papain-like protease by structure-based rational design (2013), PLoS ONE, 8, e62619.
[van Kasteren 2013] van Kasteren, P.B.; Bailey-Elkin, B.A.; James, T.W.; Ninaber, D.K.; Beugeling, C.; Khajehpour, M.; Snijder, E.J.; Mark, B.L.; Kikkert, M. Deubiquitinase function of arterivirus papain-like protease 2 suppresses the innate immune response in infected host cells (2013), Proc. Natl. Acad. Sci. USA, 110, E838-E847.
[Chu 2018] Chu, H.F.; Chen, C.C.; Moses, D.C.; Chen, Y.H.; Lin, C.H.; Tsai, Y.C.; Chou, C.Y. Porcine epidemic diarrhea virus papain-like protease 2 can be noncompetitively inhibited by 6-thioguanine (2018), Antiviral Res., 158, 199-205 .
[Mielech 2015] Mielech, A.M.; Deng, X.; Chen, Y.; Kindler, E.; Wheeler, D.L.; Mesecar, A.D.; Thiel, V.; Perlman, S.; Baker, S.C. Murine coronavirus ubiquitin-like domain is important for papain-like protease stability and viral pathogenesis (2015), J. Virol., 89, 4907-4917 .
[van Kasteren 2015] van Kasteren, P.B.; Knaap, R.C.; van den Elzen, P.; Snijder, E.J.; Balasuriya, U.B.; van den Born, E.; Kikkert, M. In vivo assessment of equine arteritis virus vaccine improvement by disabling the deubiquitinase activity of papain-like protease 2 (2015), Vet. Microbiol., 178, 132-137 .